EC 2.8.3.21: L-carnitine CoA-transferase (BRENDA)
BRENDA pathways: carnitine metabolism
MetaCyc pathways: L-carnitine degradation I

Engemann, C.; Elssner, T.; Pfeifer, S.; Krumbholz, C.; Maier, T.; Kleber, H.P. Identification and functional characterisation of genes and corresponding enzymes involved in carnitine metabolism of Proteus sp. (2005), Arch. Microbiol., 183, 176-189.
Organisms: Proteus sp., Proteus sp. LE138
Protein: caiB (Q8GB19) [Proteus sp., Proteus sp. LE138]
Reaction and mechanism: (E)-4-(trimethylammonio)but-2-enoyl-CoA + L-carnitine = (E)-4-(trimethylammonio)but-2-enoate + L-carnitinyl-CoA (sequential bisubstrate mechanism) [Proteus sp.]
Substrates and products: crotonobetainyl-CoA + L-carnitine -> crotonobetaine + L-carnitinyl-CoA [Proteus sp., Proteus sp. LE138]; gamma-butyrobetainyl-CoA + L-carnitine -> gamma-butyrobetaine + L-carnitinyl-CoA [Proteus sp., Proteus sp. LE138]; enzyme CaiB acts as betainyl-CoA transferase specific for carnitine, crotonobetaine, gamma-butyrobetaine and its CoA derivatives. Transferase reaction proceeds, following a sequential bisubstrate mechanism. No substrates: CoA, acetoacetyl-CoA, acetyl-CoA, crotonyl-CoA, hydroxybutyryl-CoA, palmitoyl-CoA, succinyl-CoA [Proteus sp., Proteus sp. LE138]
Specific activity: 556.3 µmol/min/mg (pH 7.8, 37°C) [Proteus sp.]
Cloning: expression in Escherichia coli [Proteus sp.]

Stenmark, P.; Gurmu, D.; Nordlund, P. Crystal structure of CaiB, a type-III CoA transferase in carnitine metabolism (2004), Biochemistry, 43, 13996-14003.
Organisms: Escherichia coli
Protein: caiB (P31572)
Reaction and mechanism: (E)-4-(trimethylammonio)but-2-enoyl-CoA + L-carnitine = (E)-4-(trimethylammonio)but-2-enoate + L-carnitinyl-CoA ((1)); 4-trimethylammoniobutanoyl-CoA + L-carnitine = 4-trimethylammoniobutanoate + L-carnitinyl-CoA ((2))
Substrates and products: (E)-4-(trimethylammonio)but-2-enoyl-CoA + L-carnitine -> (E)-4-(trimethylammonio)but-2-enoate + L-carnitinyl-CoA; 4-trimethylammoniobutanoyl-CoA + L-carnitine -> 4-trimethylammoniobutanoate + L-carnitinyl-CoA
Crystal structure: sitting-drop vapor-diffusion method, hanging-drop vapor-diffusion method
Names used: CaiB; crotonobetainyl/gamma-butyrobetainyl-CoA:carnitine CoA-transferase

Engemann, C.; Elssner, T.; Kleber, H.P. Biotransformation of crotonobetaine to L(-)-carnitine in Proteus sp. (2001), Arch. Microbiol., 175, 353-359.
Organisms: Proteus sp., Proteus sp. LE138
Protein: caiB (Q8GB19) [Proteus sp., Proteus sp. LE138]
Substrates and products: (E)-4-(trimethylammonio)but-2-enoyl-CoA + L-carnitine -> (E)-4-(trimethylammonio)but-2-enoate + L-carnitinyl-CoA [Proteus sp., Proteus sp. LE138]; 4-trimethylammoniobutanoyl-CoA + L-carnitine -> 4-trimethylammoniobutanoate + L-carnitinyl-CoA [Proteus sp., Proteus sp. LE138]; enzyme CaiB alone is unable to convert crotonobetaine into L-(-)-carnitine even in the presence of the cosubstrates crotonobetainyl-CoA or gamma-butyrobetainyl-CoA, which are essential for this biotransformation. The presence of both CaiB and CaiD protein and cosubstrate crotonobetainyl-CoA or gamma-butyrobetainyl-CoA are essential [Proteus sp., Proteus sp. LE138]
Subunits: dimer (2 * 43600, SDS-PAGE) [Proteus sp.]
Molecular weight: 43600 Da (2 * 43600, SDS-PAGE) [Proteus sp.]; 91100 Da (gel filtration) [Proteus sp.]
pI: 5 (isoelectric focusing) [Proteus sp.]
Names used: CaiB [Proteus sp.]; crotonobetainyl-CoA:carnitine CoA-transferase [Proteus sp.]

Elssner, T.; Engemann, C.; Baumgart, K.; Kleber, H.P. Involvement of coenzyme A esters and two new enzymes, an enoyl-CoA hydratase and a CoA-transferase, in the hydration of crotonobetaine to L-carnitine by Escherichia coli (2001), Biochemistry, 40, 11140-11148.
Organisms: Escherichia coli
Protein: caiB (P31572)
Substrates and products: crotonobetainyl-CoA + L-carnitine -> crotonobetaine + L-carnitinyl-CoA; gamma-butyrobetainyl-CoA + L-carnitine -> gamma-butyrobetaine + L-carnitinyl-CoA; enzyme exhibits high cosubstrate specificity to CoA derivatives of trimethylammonium compounds. Hydration of crotonobetaine to L-carnitine proceeds at the CoA level in two steps: the CaiD catalyzed hydration of crotonobetainyl-CoA to L-carnitinyl-CoA, followed by a CoA transfer from L-carnitinyl-CoA to crotonobetaine, catalyzed by transferase CaiB. When gamma-butyrobetainyl-CoA is used as a cosubstrate, the first reaction is the CoA transfer. The optimal ratios of CaiB and CaiD during this hydration reaction, determined to be 4:1 when crotonobetainyl-CoA is used as cosubstrate and 5:1 when gamma-butyrobetainyl-CoA is used as cosubstrate, are different from that found for in vivo conditions, i.e. 1:3
Specific activity: 187.8 µmol/min/mg (pH 7.5, 37°C)
Names used: CaiB

Rangarajan, E.S.; Li, Y.; Iannuzzi, P.; Cygler, M.; Matte, A. Crystal structure of Escherichia coli crotonobetainyl-CoA: carnitine CoA-transferase (CaiB) and its complexes with CoA and carnitinyl-CoA (2005), Biochemistry, 44, 5728-5738.
Organisms: Escherichia coli
Protein: caiB (P31572)
Variants: D169A utation of the predicted key catalytic residue. Upon cocrystallization with crotonoyl-CoA, electron density is observed only for the CoA region of the cofactor, ending at the sulfur atom as for the wild-type enzyme. When both carnitine and crotonoyl-CoA are cocrystallized with the mutant enzyme, the electron density observed in the binding site is consistent with formation of the product, carnitinyl-CoA
Crystal structure: crystal structures of apo-CaiB, as well as its Asp169Ala mutant bound to CoA and to carnitinyl-CoA, to 1.6, 2.4, and 2.4 A resolution, respectively. CaiB is composed of two identical circular chains that together form an intertwined dimer. Each monomer consists of a large domain, containing a Rossmann fold, and a small domain. The CoA cofactor-binding site is formed at the interface of the large domain of one monomer and the small domain from the second monomer. Most of the protein-CoA interactions are formed with the Rossmann fold domain. CoA binding results in a change in the relative positions of the large and small domains compared with apo-CaiB

Sevilla, A.; Vera, J.; Diaz, Z.; Canovas, M.; Torres, N.V.; Iborra, J.L. Design of metabolic engineering strategies for maximizing L-(-)-carnitine production by Escherichia coli. Integration of the metabolic and bioreactor levels (2005), Biotechnol. Prog., 21, 329-337.
Organisms: Escherichia coli
Application: synthesis (production of L-carnithine in Escherichia coli. When the dilution rate and the initial crotonobetaine concentration are directly changed in the real experimental system to the optimum values, the system a 74% increase in production rate. Development of a model showing control points at reactor operation and molecular levels where conversion and productivity can be increased)

Bernal, V.; Masdemont, B.; Arense, P.; Canovas, M.; Iborra, J.L. Redirecting metabolic fluxes through cofactor engineering: Role of CoA-esters pool during L(-)-carnitine production by Escherichia coli (2007), J. Biotechnol., 132, 110-117.
Organisms: Escherichia coli
Application: synthesis (production of L-carnithine in Escherichia coli. The overexpression of CoA-transferase CaiB and CoA-ligase CaiC leads to an increase in L-carnitine production. Under optimal concentrations of inducer and fumarate yields reach 10- and 50fold, respectively, that obtained for the wild type strain. Low levels of coenzyme A limit the activity of these two enzymes. The glyoxylate shunt and anaplerotic pathways limit the bioprocess since strains carrying deletions of isocitrate lyase and isocitrate dehydrogenase phosphatase/kinase yielded 20-25% more L-carnitine than the control. The deletion of phosphotransacetylase strongly inhibits the bioprocess)